Curated chemical-gene interactions, Comparative Toxicogenomics Database
Organism: organism not stated

The compound results in decreased activity of protein:
- CDK2 (PMID 14653808)
- CDK5 (PMID 11268215)
- EP300 (PMID 21857970)

The compound results in decreased expression of protein:
- MCL1 (PMID 21417417)

The compound results in decreased phosphorylation of protein:
- POLR2A (PMID 21750559)

Compound: Roscovitine (MeSH D000077546)
